Organism: Mus musculus
Source: miRTarBase
Content: experimentally tested microRNA to target interactions; genes are those of the organism named

Weak evidence from HITS-CLIP聽, PMID 24038734 (2):
- Fem1a (fem 1 homolog a)
- Piwil2 (piwi-like RNA-mediated gene silencing 2)

microRNA: hsa-miR-106a-5p
